VDAC1: innate immunity interactions
Curated in InnateDB. Organism: Homo sapiens.

- CDK2 interacts with VDAC1 (physical association). coimmunoprecipitation, embryonic stem cell line, PMID 21319273; affinity chromatography technology, PMID 21319273
- Complex of 3 interactors (physical association). anti bait coimmunoprecipitation, epithelial cell, pulmonary artery, PMID 22842492
- VDAC1 interacts with Stat3 (physical association). pull down, epithelial cell, embryonic kidney cell line, PMID 24013128